PCYT2 (Homo sapiens): relations recorded in Recon X
The pairs below are inferred automatically from reactions and complexes. Any citations are for those, not for the pair itself.

PCYT2 catalyses a step that follows the step catalysed by CHKA [PMID 9083101, 11044454, 18583706, 19915674]; CMPK1 [PMID 10462544, 11912132]; CTPS1 [PMID 9083101, 10899599, 16179339, 16820675, 18583706]; CTPS2 [PMID 9083101, 10899599, 16179339, 16820675, 18583706]; ETNK1 [PMID 9083101, 11044454, 18583706, 19915674]; ETNK2 [PMID 9083101, 11044454, 18583706, 19915674]; GLB1 [PMID 2061324, 5432798, 11018465]; NME1 [PMID 9083101, 9924799]; NME2 [PMID 9083101, 9924799]; NME3 [PMID 9083101]; NME6 [PMID 9083101]; QPRT [PMID 422125, 1577759, 4288894, 4803836, 9689047].
PCYT2 catalyses a step that precedes the step catalysed by CEPT1 [PMID 226153, 9083101, 10191259, 10893425, 12216837, 12221122 and 2 more]; CHPT1; SELENOI [PMID 9083101, 10191259, 10893425, 12216837, 12221122, 17132865 and 1 more].
PCYT2 controls consumption of (2-aminoethyl)phosphonic acid; CTP(4-) [PMID 9083101, 18583706]; O-phosphonatoethanaminium(1-) [PMID 9083101].
PCYT2 controls production of CDP-ethanolamine(1-) [PMID 9083101, 18583706]; CMP-2-aminoethylphosphonate.